Target: MCL1
Organism: Homo sapiens
Identifier: Q07820
Protein name: Induced myeloid leukemia cell differentiation protein Mcl-1

Regulation collected from pathway and interaction resources:
- BCL2L11 (Bcl-2-like protein 11) inhibits MCL1 [BioGRID, Cui2007, ELM, HINT, HPRD, InnateDB, IntAct, Lit-BM-17, SPIKE, Wang; PMID 19622586, 20074640, 17389404, 10837489, 16213503, 17525735, 20066663, 20085765, 20159608, 21132008, 21199865, 21507240, 21613222, 22516262, 23245996, 26859456, 27701804, 31459977, 33961781, 9731710, 15014070, 16697956, 15694340, 15989957, 17097560, 19148187, 19150432, 20836993, 26045051, 26186194, 27013495, 17145710]
- GSK3B (Glycogen synthase kinase-3 beta) inhibits MCL1 [ACSN, HPRD, HPRD-phos, InnateDB, PhosphoPoint, PhosphoSite, REACH, RLIMS-P, SIGNOR, Sparser, iPTMnet, phosphoELM; PMID 16543145, 17387146, 15241487, 17463001, 12223490, 20526282, 21368833, 21368834, 26205817, 26219338, 28301598, 28522751, 33658484, 34758305, 22024133, 22751450, 24327018, 24681994, 24779770, 26822034, 27349166, 27517746, 28053206, 28404959, 29795376, 32276600, 32352219, 33391472, 33572534]
- PMAIP1 (Phorbol-12-myristate-13-acetate-induced protein 1) inhibits MCL1 [BioGRID, Cui2007, HINT, HPRD, IntAct, Lit-BM-17, SPIKE, Wang; PMID 21139584, 23341456, 32094511, 15901672, 16697956, 20085765, 21132008, 21454712, 21613222, 27701804, 33961781, 15694340, 19148187, 22219388, 22361683, 26045051, 27517746, 21353614]
- HUWE1 (E3 ubiquitin-protein ligase HUWE1) inhibits MCL1 [ACSN, BioGRID, ELM, HINT, HPRD, IntAct, SIGNOR, SPIKE, Wang; PMID 15989957, 16213503, 16543145, 32378766, 20007713, 20023629, 21507240, 21613222, 27701804, 28193319, 33961781, 34314700, 36346691, 28939105]
- BBC3 (Bcl-2-binding component 3, isoforms 1/2) inhibits MCL1 [Cui2007, HINT, HPRD, IntAct, Lit-BM-17, SIGNOR, SPIKE, Wang; PMID 15721256, 16007132, 21613222, 22516262, 26431330, 31459977, 33961781, 16697956, 15694340, 21730980, 26186194, 28202514, 17145710]
- BBC3 (Bcl-2-binding component 3, isoforms 3/4) inhibits MCL1 [Cui2007, HINT, HPRD, IntAct, Lit-BM-17, SIGNOR, SPIKE, Wang; PMID 15721256, 16007132, 21613222, 22516262, 26431330, 31459977, 33961781, 16697956, 15694340, 21730980, 26186194, 28202514, 17145710]
- CDK1 (Cyclin-dependent kinase 1) inhibits MCL1 [ELM, PhosphoSite, REACH, RLIMS-P, SIGNOR, Sparser, iPTMnet; PMID 20526282, 18676833, 19652536, 22125448, 23577147, 24814761, 25733019, 26769847, 27166195, 27418942, 27738316, 27927753]
- CDK2 (Cyclin-dependent kinase 2) acts on MCL1 [PhosphoSite, REACH, RLIMS-P, Sparser, iPTMnet; PMID 17463001, 27166195, 27738316, 19652536, 26219338]
- MAPK1 (Mitogen-activated protein kinase 1) activates MCL1 [HPRD, PhosphoNetworks, PhosphoPoint, PhosphoSite, SIGNOR, dbPTM, iPTMnet, phosphoELM; PMID 15241487, 16543145, 12223490, 18676833, 18220336]
- MAPK8 (Mitogen-activated protein kinase 8) activates (majority of sources) or inhibits MCL1 [BEL-Large-Corpus, Cui2007, ELM, HPRD, InnateDB, PhosphoSite, REACH, SIGNOR, Wang, iPTMnet, phosphoELM; PMID 26538579, 17670986, 12223490, 18676833, 20696142]
- BMF (Bcl-2-modifying factor) inhibits MCL1 [Cui2007, HINT, HPRD, HuRI, SPIKE, Wang; PMID 15721256, 37560128, 11546872, 16697956]
- MAPK3 (Mitogen-activated protein kinase 3) activates MCL1 [HPRD, PhosphoNetworks, PhosphoSite, RLIMS-P, SIGNOR, iPTMnet, phosphoELM; PMID 15241487, 16543145, 18676833, 21507240]
- MAPK9 (Mitogen-activated protein kinase 9) acts on MCL1 [InnateDB, Sparser; PMID 17670986, 25324174, 27738316, 29551131]
- TP53 (Cellular tumor antigen p53) activates (majority of sources) or inhibits MCL1 [ACSN, SPIKE; PMID 11160159, 18208354, 19808698, 11832478]
- USP9X (Ubiquitin carboxyl-terminal hydrolase 9X) acts on MCL1 [ACSN, BioGRID, DIP, HINT, IntAct; PMID 20023629, 23097624, 23171055, 36346691]
- CASP3 (Caspase-3) inhibits MCL1 [ACSN, Cui2007, HPRD, InnateDB, Wang; PMID 15637055, 15713684, 15014070]
- GZMB (Granzyme B) activates (majority of sources) or inhibits MCL1 [ACSN, InnateDB, KEGG, Wang; PMID 15637055, 15713684, 15014070]
- CDK5 (Cyclin-dependent kinase 5) acts on MCL1 [PhosphoSite, REACH; PMID 18676833, 28751497]
- E2F1 (Transcription factor E2F1) inhibits MCL1 [ACSN, SPIKE, Wang; PMID 11857079, 18319725]
- GSK3A (Glycogen synthase kinase-3 alpha) inhibits MCL1 [ACSN, HPRD, HPRD-phos, PhosphoPoint, PhosphoSite, SIGNOR, iPTMnet, phosphoELM; PMID 16543145, 15241487]
- ARNT+HIF1A complex acts on MCL1 [SPIKE; PMID 15611089]
- AURKB (Aurora kinase B) acts on MCL1 [PhosphoSite; PMID 32322059]
- CCNB1+CDK1 complex inhibits MCL1 [SIGNOR; PMID 18676833]
- DYRK1A (Dual specificity tyrosine-phosphorylation-regulated kinase 1A) activates MCL1 [REACH, SIGNOR; PMID 32587776]
- MAPK10 (Mitogen-activated protein kinase 10) activates MCL1 [InnateDB, Wang, iPTMnet; PMID 17670986]
- MARCHF5 (E3 ubiquitin-protein ligase MARCHF5) inhibits MCL1 [SIGNOR; PMID 32015503]
- PSMB8 (Proteasome subunit beta type-8) inhibits MCL1 [SIGNOR; PMID 19443843]
- TRAF6 (TNF receptor-associated factor 6) activates MCL1 [SIGNOR; PMID 25340740]
- TRIM17 (E3 ubiquitin-protein ligase TRIM17) inhibits MCL1 [SIGNOR; PMID 22976837]
- Signalling regulators without a cited paper, each activates MCL1: ABL1, AKT1, ARNT, CSF2, HIF1A, IL6, VEGFA [Wang]; MAP2K1 [Cui2007, Wang]
- Signalling regulators without a cited paper, each inhibits MCL1: TFDP1, TFDP2 [Wang]
- STAT3 (Signal transducer and activator of transcription 3) activates (majority of sources) or inhibits MCL1 [ARACNe-GTEx, ExTRI, KEGG, NTNU.Curated, RegNetwork, TFactS, TRED, TRRUST, DoRothEA confidence A; PMID 11160159, 15184887, 15469392, 15805299, 16048438, 16317687, 16432172, 17880940, 17951530, 18790750, 19523441, 19595668, 20654581, 22313388, 22465052]
- SP1 (Transcription factor Sp1) induces transcription of MCL1 [ExTRI, GEREDB, HOCOMOCO, TFactS, TRRD, DoRothEA confidence A; PMID 17198743, 18208354, 18599869, 22406829, 22734486, 23877711]
- E2F1 (Transcription factor E2F1) represses transcription of MCL1 [ExTRI, NTNU.Curated, Pavlidis2021, TFactS, TRRUST, DoRothEA confidence D; PMID 11705881, 11857079, 11896585, 12533675, 9671497]
- ELK1 (ETS domain-containing protein Elk-1) induces transcription of MCL1 [DoRothEA-A, DoRothEA-reviews, ExTRI, HTRI, HTRIdb, NTNU.Curated, Pavlidis2021, ReMap, RegNetwork, TRED, TRRUST, DoRothEA confidence A; PMID 15542842, 21258408, 21362474, 23158473, 9880563]
- RELA (Transcription factor p65) activates (majority of sources) or inhibits MCL1 [ARACNe-GTEx, ExTRI, TRRUST, DoRothEA confidence A; PMID 18223231, 18761050, 19303700, 22496479, 24529193]
- TP53 (Cellular tumor antigen p53) represses transcription of MCL1 [ExTRI, GEREDB, TRRUST, DoRothEA confidence D; PMID 11857079, 18208354, 19411072, 19946262, 21863213]
- NFKB1 complex induces transcription of MCL1 [ExTRI, TRRUST; PMID 15677570, 18223231, 18761050, 19303700]
- NFKB1 (Nuclear factor NF-kappa-B p105 subunit) activates (majority of sources) or inhibits MCL1 [ExTRI, TRRUST, DoRothEA confidence D; PMID 18223231, 18761050, 19303700, 24529193]
- NFKB1+NFKB2 complex induces transcription of MCL1 [ExTRI, TRRUST; PMID 15677570, 18223231, 18761050, 19303700]
- NFKB1+REL complex induces transcription of MCL1 [ExTRI, TRRUST; PMID 15677570, 18223231, 18761050, 19303700]
- NFKB1+RELA complex induces transcription of MCL1 [ExTRI, TRRUST; PMID 15677570, 18223231, 18761050, 19303700]
- NFKB1+RELB complex induces transcription of MCL1 [ExTRI, TRRUST; PMID 15677570, 18223231, 18761050, 19303700]
- NFKB2 complex induces transcription of MCL1 [ExTRI, TRRUST; PMID 15677570, 18223231, 18761050, 19303700]
- NFKB2+REL complex induces transcription of MCL1 [ExTRI, TRRUST; PMID 15677570, 18223231, 18761050, 19303700]
- NFKB2+RELA complex induces transcription of MCL1 [ExTRI, TRRUST; PMID 15677570, 18223231, 18761050, 19303700]
- NFKB2+RELB complex induces transcription of MCL1 [ExTRI, TRRUST; PMID 15677570, 18223231, 18761050, 19303700]
- REL complex induces transcription of MCL1 [ExTRI, TRRUST; PMID 15677570, 18223231, 18761050, 19303700]
- RELA complex induces transcription of MCL1 [ExTRI, TRRUST; PMID 15677570, 18223231, 18761050, 19303700]
- RELA+RELB complex induces transcription of MCL1 [ExTRI, TRRUST; PMID 15677570, 18223231, 18761050, 19303700]
- RELB complex induces transcription of MCL1 [ExTRI, TRRUST; PMID 15677570, 18223231, 18761050, 19303700]
- REL+RELA complex induces transcription of MCL1 [ExTRI, TRRUST; PMID 15677570, 18223231, 18761050, 19303700]
- REL+RELB complex induces transcription of MCL1 [ExTRI, TRRUST; PMID 15677570, 18223231, 18761050, 19303700]
- AR (Androgen receptor) induces transcription of MCL1 [ExTRI, HTRIdb; PMID 21525791, 20610535]
- E2F4 (Transcription factor E2F4) represses transcription of MCL1 [ExTRI, HTRIdb, NTNU.Curated, PAZAR, DoRothEA confidence D; PMID 11896585, 17531812]
- SRF (Serum response factor) induces transcription of MCL1 [ENCODE-proximal, ExTRI, GEREDB, HOCOMOCO, NTNU.Curated, TRRUST, DoRothEA confidence C; PMID 21258408, 9880563]
- ARNT (Aryl hydrocarbon receptor nuclear translocator) regulates transcription of MCL1 [PAZAR; PMID 15611089]
- ATF4 (Cyclic AMP-dependent transcription factor ATF-4) induces transcription of MCL1 [ExTRI, KEGG, Pavlidis2021, TRRUST, DoRothEA confidence A; PMID 22128141]
- ATM (Serine-protein kinase ATM) induces transcription of MCL1 [TRRUST; PMID 20164679]
- DDIT3 (DNA damage-inducible transcript 3 protein) induces transcription of MCL1 [TRRUST, DoRothEA confidence D; PMID 22253918]
- DDIT3 (DDIT3 upstream open reading frame protein) induces transcription of MCL1 [TRRUST, DoRothEA confidence D; PMID 22253918]
- DOT1L (Histone-lysine N-methyltransferase, H3 lysine-79 specific) induces transcription of MCL1 [SIGNOR; PMID 27856324]
- ELK4 (ETS domain-containing protein Elk-4) induces transcription of MCL1 [ENCODE-proximal, TRRUST, DoRothEA confidence D; PMID 21846680]
- ETS1 (Protein C-ets-1) induces transcription of MCL1 [ExTRI, NTNU.Curated, PAZAR, TFactS, TRRD, DoRothEA confidence A; PMID 21423203]
- FOSB+JUN complex induces transcription of MCL1 [ExTRI, NTNU.Curated; PMID 20472895]
- FOSB+JUNB complex induces transcription of MCL1 [ExTRI, NTNU.Curated; PMID 20472895]
- FOSB+JUND complex induces transcription of MCL1 [ExTRI, NTNU.Curated; PMID 20472895]
- FOSL1+JUN complex induces transcription of MCL1 [ExTRI, NTNU.Curated; PMID 20472895]
- FOSL1+JUNB complex induces transcription of MCL1 [ExTRI, NTNU.Curated; PMID 20472895]
- FOSL1+JUND complex induces transcription of MCL1 [ExTRI, NTNU.Curated; PMID 20472895]
- FOSL2+JUN complex induces transcription of MCL1 [ExTRI, NTNU.Curated; PMID 20472895]
- FOSL2+JUNB complex induces transcription of MCL1 [ExTRI, NTNU.Curated; PMID 20472895]
- FOSL2+JUND complex induces transcription of MCL1 [ExTRI, NTNU.Curated; PMID 20472895]
- FOS+JUN complex induces transcription of MCL1 [ExTRI, NTNU.Curated; PMID 20472895]
- FOS+JUNB complex induces transcription of MCL1 [ExTRI, NTNU.Curated; PMID 20472895]
- FOS+JUND complex induces transcription of MCL1 [ExTRI, NTNU.Curated; PMID 20472895]
- FOXP3 (Forkhead box protein P3) regulates transcription of MCL1 [HTRIdb; PMID 20554955]
- HIF1A (Hypoxia-inducible factor 1-alpha) induces transcription of MCL1 [ExTRI, PAZAR, TFe, DoRothEA confidence A; PMID 23216940]
- JUN complex induces transcription of MCL1 [ExTRI, NTNU.Curated; PMID 20472895]
- JUN (Transcription factor Jun) induces transcription of MCL1 [NTNU.Curated; PMID 20472895]
- JUNB complex induces transcription of MCL1 [ExTRI, NTNU.Curated; PMID 20472895]
- JUNB+JUND complex induces transcription of MCL1 [ExTRI, NTNU.Curated; PMID 20472895]
- JUND complex induces transcription of MCL1 [ExTRI, NTNU.Curated; PMID 20472895]
- JUN+JUNB complex induces transcription of MCL1 [ExTRI, NTNU.Curated; PMID 20472895]
- JUN+JUND complex induces transcription of MCL1 [ExTRI, NTNU.Curated; PMID 20472895]
- NR3C1 (Glucocorticoid receptor) induces transcription of MCL1 [ExTRI, GEREDB, NTNU.Curated; PMID 20156337]
- SIRT1 (NAD-dependent protein deacetylase sirtuin-1) induces transcription of MCL1 [TRRUST; PMID 22483777]
- STAT1 (Signal transducer and activator of transcription 1-alpha/beta) induces transcription of MCL1 [GEREDB, KEGG, PAZAR, DoRothEA confidence A; PMID 19609277]
- hsa-miR-29b targets the mRNA of MCL1 [miRDeathDB, miRTarBase, miRecords, ncRDeathDB; PMID 17404574, 19850741, 20041405, 20643754, 20657750, 23894561, 24155920, 24992675, 27063186, 28190086, 21951844, 22716646]
- hsa-miR-29a-3p targets the mRNA of MCL1 [miRDeathDB, miRTarBase, miRecords, ncRDeathDB; PMID 20041405, 19850741, 20643754, 24155920, 20164119, 21471522, 23113351, 25674218]
- hsa-miR-29c targets the mRNA of MCL1 [miRTarBase, ncRDeathDB; PMID 20041405, 20643754, 23001726, 23894561, 20164119, 23142283, 24870742]
- hsa-miR-101-3p targets the mRNA of MCL1 [miRDeathDB, miRTarBase, miRecords, ncRDeathDB; PMID 19155302, 20829195, 21993632, 26718267, 25153722]
- hsa-miR-125b targets the mRNA of MCL1 [miRTarBase, ncRDeathDB; PMID 22824797, 22942733, 26504803, 32685005, 22252650]
- hsa-miR-193;hsa-miR-193a targets the mRNA of MCL1 [miRTarBase, miRecords, ncRDeathDB; PMID 20829195, 23546867, 23588298, 24356455, 18381414]
- hsa-miR-29a-5p targets the mRNA of MCL1 [miRDeathDB, ncRDeathDB; PMID 20041405, 20164119, 21471522, 23113351, 25674218]
- hsa-miR-133b targets the mRNA of MCL1 [miRDeathDB, miRTarBase; PMID 19654003, 20056941, 24391788, 26276722]
- hsa-miR-29b-1-5p targets the mRNA of MCL1 [miRDeathDB, ncRDeathDB; PMID 17404574, 21951844, 22716646, 23894561]
- hsa-miR-29b-2* targets the mRNA of MCL1 [miRDeathDB, ncRDeathDB; PMID 17404574, 21951844, 22716646, 23894561]
- hsa-miR-29c-5p targets the mRNA of MCL1 [ncRDeathDB; PMID 20164119, 23142283, 23894561, 24870742]
- hsa-miR-193b-3p targets the mRNA of MCL1 [miRDeathDB, miRTarBase, ncRDeathDB; PMID 20103677, 25034398, 26526790]
- hsa-miR-101* targets the mRNA of MCL1 [miRDeathDB, ncRDeathDB; PMID 19155302, 25153722]
- hsa-miR-125a targets the mRNA of MCL1 [miRTarBase; PMID 26297542, 32685005]
- hsa-miR-125b-1-3p targets the mRNA of MCL1 [ncRDeathDB; PMID 22252650, 22824797]
- hsa-miR-125b-2* targets the mRNA of MCL1 [ncRDeathDB; PMID 22252650, 22824797]
- hsa-miR-133a-3p targets the mRNA of MCL1 [miRTarBase, ncRDeathDB; PMID 23756231, 26276722]
- hsa-miR-153-3p targets the mRNA of MCL1 [miRDeathDB, miRTarBase, ncRDeathDB; PMID 19676043, 20829195]
- hsa-miR-15a-5p targets the mRNA of MCL1 [miRDeathDB, miRecords; PMID 19498445, 18362358]
- hsa-miR-16 targets the mRNA of MCL1 [miRDeathDB, miRecords; PMID 19498445, 18362358]
- hsa-miR-181a-2-3p targets the mRNA of MCL1 [miRDeathDB, ncRDeathDB; PMID 21958558, 22610076]
- hsa-miR-181a-5p targets the mRNA of MCL1 [miRDeathDB, miRTarBase, ncRDeathDB; PMID 21958558, 22610076]
- hsa-miR-193b-5p targets the mRNA of MCL1 [miRDeathDB, ncRDeathDB; PMID 20103677, 25034398]
- hsa-miR-213;hsa-miR-181a* targets the mRNA of MCL1 [miRDeathDB, ncRDeathDB; PMID 21958558, 22610076]
- hsa-let-7g targets the mRNA of MCL1 [ncRDeathDB; PMID 20347499]
- hsa-let-7g* targets the mRNA of MCL1 [ncRDeathDB; PMID 20347499]
- hsa-miR-1-3p targets the mRNA of MCL1 [ncRDeathDB; PMID 18818206]
- hsa-miR-1-5p targets the mRNA of MCL1 [ncRDeathDB; PMID 18818206]
- hsa-miR-133a-5p targets the mRNA of MCL1 [ncRDeathDB; PMID 23756231]
- hsa-miR-135a targets the mRNA of MCL1 [ncRDeathDB; PMID 19654003]
- hsa-miR-135a-3p targets the mRNA of MCL1 [ncRDeathDB; PMID 19654003]
- hsa-miR-137-3p targets the mRNA of MCL1 [ncRDeathDB; PMID 25724519]
- hsa-miR-139 targets the mRNA of MCL1 [miRTarBase; PMID 23557151]
- hsa-miR-142-5p targets the mRNA of MCL1 [miRTarBase; PMID 32999756]
- hsa-miR-148b-5p targets the mRNA of MCL1 [miRTarBase; PMID 20829195]
- hsa-miR-153-5p targets the mRNA of MCL1 [ncRDeathDB; PMID 19676043]
- hsa-miR-15a-3p targets the mRNA of MCL1 [miRDeathDB; PMID 19498445]
- hsa-miR-16-1* targets the mRNA of MCL1 [miRDeathDB; PMID 19498445]
- hsa-miR-16-2-3p targets the mRNA of MCL1 [miRDeathDB; PMID 19498445]
- hsa-miR-181b-5p targets the mRNA of MCL1 [miRTarBase, ncRDeathDB; PMID 22610076]
- hsa-miR-181c targets the mRNA of MCL1 [miRTarBase; PMID 34270823]
- hsa-miR-192* targets the mRNA of MCL1 [ncRDeathDB; PMID 25566965]
- hsa-miR-192-5p targets the mRNA of MCL1 [ncRDeathDB; PMID 25566965]
- hsa-miR-193a-5p targets the mRNA of MCL1 [ncRDeathDB; PMID 23588298]
- hsa-miR-197 targets the mRNA of MCL1 [ncRDeathDB; PMID 25724519]
- hsa-miR-197-5p targets the mRNA of MCL1 [ncRDeathDB; PMID 25724519]
- hsa-miR-199a* targets the mRNA of MCL1 [ncRDeathDB; PMID 25262514]
- hsa-miR-204-3p targets the mRNA of MCL1 [miRDeathDB, ncRDeathDB; PMID 19070389]
- hsa-miR-204-5p targets the mRNA of MCL1 [miRDeathDB, ncRDeathDB; PMID 19070389]
- hsa-miR-20;hsa-miR-20a targets the mRNA of MCL1 [miRTarBase; PMID 23594563]
- hsa-miR-23b-5p targets the mRNA of MCL1 [miRTarBase; PMID 32281274]
- hsa-miR-26a-5p targets the mRNA of MCL1 [miRTarBase; PMID 23750239]
- hsa-miR-320a-3p targets the mRNA of MCL1 [miRDeathDB, ncRDeathDB; PMID 19070389]
- hsa-miR-320b targets the mRNA of MCL1 [ncRDeathDB; PMID 19070389]
- hsa-miR-320c targets the mRNA of MCL1 [ncRDeathDB; PMID 19070389]
- hsa-miR-34a targets the mRNA of MCL1 [miRTarBase; PMID 34783292]
- hsa-miR-3614-5p targets the mRNA of MCL1 [miRTarBase; PMID 35457012]
- hsa-miR-363-3p targets the mRNA of MCL1 [ncRDeathDB; PMID 25416050]
- hsa-miR-363-5p targets the mRNA of MCL1 [ncRDeathDB; PMID 25416050]
- hsa-miR-512-5p targets the mRNA of MCL1 [miRTarBase; PMID 19503096]
- hsa-miR-518a-5p targets the mRNA of MCL1 [miRTarBase; PMID 20829195]
- hsa-miR-582-5p targets the mRNA of MCL1 [miRTarBase; PMID 20829195]
- hsa-miR-661 targets the mRNA of MCL1 [miRTarBase; PMID 20829195]
- hsa-miR-876-3p targets the mRNA of MCL1 [miRTarBase; PMID 20829195]
- hsa-miR-892b targets the mRNA of MCL1 [miRTarBase; PMID 20829195]
- 46930996 inhibits MCL1 [SIGNOR; PMID 23515850]
- Phosphorylation at Ser64 by CDK1 [PhosphoSite, REACH, RLIMS-P, Sparser; PMID 19652536, 22125448, 25733019, 26769847, 27418942]; CDK2 [PhosphoSite, REACH, Sparser; PMID 19652536, 27166195]; MAPK8 [PhosphoSite, REACH; PMID 20696142]
- Phosphorylation at Thr70 by CDK2 [PhosphoSite, REACH, Sparser; PMID 27166195]
- Phosphorylation at Thr92 by CDK1 [PhosphoSite, REACH, RLIMS-P, SIGNOR, Sparser; PMID 18676833, 20526282, 23577147, 24814761, 26769847, 27166195, 27418942, 27738316, 27927753]; CCNB1 [REACH, RLIMS-P, SIGNOR, Sparser; PMID 20526282, 24814761, 27418942, 27738316, 27927753, 18676833]; CDK2 [PhosphoSite, RLIMS-P; PMID 26219338]; CDK5 [PhosphoSite, REACH; PMID 28751497]; MAPK3 [PhosphoNetworks, PhosphoSite]
- Phosphorylation at Ser121 by MAPK8 [BEL-Large-Corpus, HPRD, PhosphoSite, phosphoELM; PMID 12223490]; CDK2 [PhosphoSite, RLIMS-P; PMID 26219338]; GSK3B [PhosphoSite]
- Phosphorylation at Ser159 by GSK3B [HPRD, KEA, PhosphoSite, REACH, RLIMS-P, SIGNOR, Sparser, phosphoELM; PMID 16543145, 17463001, 22024133, 22751450, 24327018, 24681994, 24779770, 26822034, 27349166, 27517746, 28053206, 28404959, 29795376, 32276600, 32352219, 33391472, 33572534]; DYRK1A [REACH, SIGNOR; PMID 32587776]; GSK3A [HPRD, KEA, PhosphoSite, SIGNOR, phosphoELM; PMID 16543145]
- Phosphorylation at Thr163 by MAPK1 [HPRD, KEA, PhosphoNetworks, PhosphoSite, SIGNOR, dbPTM, phosphoELM; PMID 15241487, 16543145, 12223490, 18676833, 18220336]; MAPK3 [HPRD, KEA, PhosphoNetworks, PhosphoSite, RLIMS-P, SIGNOR, phosphoELM; PMID 15241487, 16543145, 18676833, 21507240]; GSK3B [HPRD, KEA, PhosphoSite, Sparser, phosphoELM; PMID 16543145, 15241487, 28404959]; MAPK8 [BEL-Large-Corpus, HPRD, PhosphoSite, SIGNOR, phosphoELM; PMID 12223490, 18676833]; GSK3A [HPRD, KEA, PhosphoSite, phosphoELM; PMID 16543145, 15241487]; DYRK1A [REACH, SIGNOR; PMID 32587776]; CDK2 [PhosphoSite]
- Phosphorylation at Thr301 by AURKB [PhosphoSite]
- Binding partners, no direction known: BID [DIP, HINT, HPRD, IntAct, Lit-BM-17, SPIKE; PMID 19074266, 27159560, 15637055, 20392693, 21613222, 28970875, 33961781, 16697956, 17145710]; BIK [HPRD, Lit-BM-17, SPIKE; PMID 16697956, 21613222, 17145710]; CREB3 [KEGG]; DAD1 [HPRD, Lit-BM-17; PMID 10965038]; MCL1 [BioGRID, HINT, HPRD, Lit-BM-17; PMID 19683529, 10837489, 20363230, 20562877, 21199865, 23244564, 24215352, 24582986, 25679114, 25844895, 26878343, 27805565, 27878989, 28594323, 29323899, 30254093, 30559424, 30773399, 30929420, 31736296, 31971799, 32961017, 33146521, 34497901, 35782728, 36774655]; PCNA [HINT, HPRD, Lit-BM-17; PMID 10978339]; TNKS [HPRD, Lit-BM-17; PMID 12475993]; TNKS2 [ELM, HINT, LMPID; PMID 22153077]

Intercellular roles and location: intracellular, receptor, transmembrane, transmembrane predicted
SIGNOR pathways: Acute Myeloid Leukemia; COVID-19 Causal Network; SARS-COV APOPTOSIS